1-deoxy-D-xylulose 5-phosphate biosynthesis in Salmonella paratyphi A (strain AKU_12601)

Class: Metabolic intermediate biosynthesis

Sub-pathway: 1-deoxy-D-xylulose 5-phosphate from D-glyceraldehyde 3-phosphate and pyruvate
Step 1 of 1: 1-deoxy-D-xylulose-5-phosphate synthase, gene dxs (SSPA2143), UniProt B5BDB0, EC 2.2.1.7
  D-glyceraldehyde 3-phosphate + pyruvate + H(+) = 1-deoxy-D-xylulose 5-phosphate + CO2 [RHEA:12605]
  Cofactors: Mg(2+), thiamine diphosphate
  Function: Catalyzes the acyloin condensation reaction between C atoms 2 and 3 of pyruvate and glyceraldehyde 3-phosphate to yield 1-deoxy-D-xylulose-5-phosphate (DXP).
  Evidence for the pathway: by sequence model
